Possible Homo sapiens genes, matched automatically to the figure's text: FOXP3, SMAD3, SMAD4, CD4, CPT1A, MTOR, PTEN

Caption: Strategies for targeting Treg metabolism. The accumulation of high numbers of Tregs within the tumor microenvironment could be governed by the action of various mediators and signaling pathways. Direct interactions between tolerogenic DCs and Tregs results in the activation of TCR-mediated signaling pathway. Moreover, the interactions between CTLA-4 on Tregs and B7 ligands on DCs induces IDO expression, an enzyme which facilitates tryptophan catabolism and limits its availability to T effector cells. Metabolites from tryptophan catabolism can be also important for Treg induction and FoxP3 stability (not shown here). IL-2/CD25 signaling is essential for the survival and proliferation of Tregs, as it leads to the downstream activation of PI3K/AKT/mTOR signaling and STAT5 signaling. PD-1/PD-L1 signaling, on the other hand, suppresses the activation of PI3K/AKT/mTOR via PTEN, thereby favoring FoxP3 expression and stability. TCR-mediated signaling in cooperation with IL-2 signaling triggers the activation of AMPK, a critical protein kinase for lipid metabolism and FAO, which are required for energy production, and Treg survival and function. ACC1 is an enzyme which facilitates fatty acid synthesis, while CPT1a is responsible for FAO. Activated, highly immunosuppressive Tregs can release high levels of TGF-β, which is a key mediator for Treg survival, function and differentiation. Via an autocrine signaling, the activation of TGF-β signaling in Tregs can induce HIF-1α expression and trigger the activation of SMAD3 and 4 signaling, which subsequently prompt FoxP3 expression and Treg function. Targeting PD-1 and CTLA-4 signaling by mAbs could be beneficial in reducing FoxP3 stability and diminishing Treg numbers. Small molecule inhibitors targeting PTEN, ACC1 and CPT1a could offer a therapeutic benefit in cancer by destabilizing FoxP3 expression and suppressing Treg function. Moreover, the neutralization of TGF-β could block the HIF-1 and SMAD-mediated FoxP3 induction, and the inhibition of AMPK activity could be beneficial in depleting Tregs and disrupting FoxP3 expression. Potential therapeutic inhibition strategies are indicated by dotted red lines
Paper: Metabolic reprogramming of T regulatory cells in the hypoxic tumor microenvironment. Varun Sasidharan Nair, et al. Cancer Immunol Immunother. 2021;70(8):2103-2121. PMC8289790, F2
Pathway figure: Metabolic reprogramming of T regulatory cells in the hypoxic tumor microenvironment
